Type: complex
Organism: Homo sapiens

Curated causal relations that act on it:
- KCNJ3 (G protein-activated inward rectifier potassium channel 1) is a component of [this complex].
  Evidence (PMID 22362083; Homo sapiens, heart): The muscarinic k(+) channel (i (k,ach)) is a heterotetramer composed of girk1 (kir3.1) andgirk4(kir3.4) subunits of a g protein-coupled inwardly rectifying channel, and plays an important role in mediating electrical responses to the vagal stimulation in the heart.
- KCNJ5 (G protein-activated inward rectifier potassium channel 4) is a component of [this complex].
  Evidence (PMID 22362083; Homo sapiens, heart): The muscarinic k(+) channel (i (k,ach)) is a heterotetramer composed of girk1 (kir3.1) andgirk4(kir3.4) subunits of a g protein-coupled inwardly rectifying channel, and plays an important role in mediating electrical responses to the vagal stimulation in the heart.

Regulated entity: KCNJ5/KCNJ3
Identifier: SIGNOR-C56
Members: KCNJ5, KCNJ3